Type: protein
Organism: Homo sapiens

Curated causal relations that act on it:
1. DZIP3 (E3 ubiquitin-protein ligase DZIP3) up-regulates the activity of [this protein] by monoubiquitination at Lys119 (IQAVLLPkKTESHHK).
  Evidence (PMID 18206970; Homo sapiens, HEK-293 cell): 2A-HUB catalyzes monoubiquitination of H2A at lysine 119, functioning as a combinatoric component of the repression machinery required for specific gene regulation programs. Thus, 2A-HUB mediates a selective repression of a specific set of chemokine genes in macrophages, critically modulating migratory responses to TLR activation. H2A monoubiquitination acts to prevent FACT recruitment at the transcriptional promoter region, blocking RNA polymerase II release at the early stage of elongation.
2. SLBP (Histone RNA hairpin-binding protein) increases the expression of [this protein] by translation regulation.
  Evidence (PMID 19155325; Homo sapiens, U2-OS cell): Synthesis of mature histone mRNA requires only a single processing reaction: an endonucleolytic cleavage between a conserved stem-loop and a purine-rich downstream element to form the 3' end. The stem-loop binding protein (SLBP) is required for processing, and following processing, histone mRNA is transported to the cytoplasm, where SLBP participates in translation of the histone mRNA We used radiolabeled probes generated by PCR targeting the open reading frame (ORF) to detect histones H2A, H2B, H3, H4, and H1 and used 7SK snRNA as a loading control (Fig. 2A). The abundance of histone H2A, H2B, H3, and H4 mRNAs is reduced to 37% to 70% of control levels in the SLBP knockdown cells when compared to the C2 control.
3. KDM4C (Lysine-specific demethylase 4C) down-regulates the activity of [this protein] by demethylation at Lys 37 (RVHRLLRkGNYSERV), Lys 10 (GRGKQGGkARAKAKT).
  Evidence (PMID 29207681; Homo sapiens): As one member of the Jumonji-C histone demethylase family, JMJD2C has the ability to demethylate tri- or di-methylated histone 3 and 2 in either K9 (lysine residue 9) or K36 (lysine residue 36) sites by an oxidative reaction, thereby affecting heterochromatin formation, genomic imprinting, X-chromosome inactivation, and transcriptional regulation of genes.JMJD2C has been proved to be a demethylase for H3K9 methylation, in the manner of catalyzing the demethylation of H3K9me3/me2 (the known repressive markers of gene regulation), a histone mark found in heterochromatin associated with euchromatic transcriptional silencing and heterochromatin formation

Regulated entity: H2AC4
Identifier: P04908
Protein name: Histone H2A type 1-B/E